RHEA:81971: a 3-O-{alpha-Neu5Ac-(2->3)-beta-D-Gal-(1->3)-[alpha-Neu5Ac-(2->6)]-alpha-D-GalNAc}-L-threonyl-[protein] + UDP-N-acetyl-alpha-D-galactosamine = a 3-O-{[alpha-Neu5Ac-(2->3)]-beta-D-GalNAc-(1->4)-beta-D-Gal-(1->3)-[alpha-Neu5Ac-(2->6)]-alpha-D-GalNAc}-L-threonyl-[protein] + UDP + H(+)

Left side:
- a 3-O-{alpha-Neu5Ac-(2->3)-beta-D-Gal-(1->3)-[alpha-Neu5Ac-(2->6)]-alpha-D-GalNAc}-L-threonyl-[protein]: GENERIC:16763; reactive part a 3-O-{N-acetyl-alpha-neuraminosyl-(2->3)-beta-D-galactosyl-(1->3)-[N-acetyl-alpha-neuraminosyl-(2->6)]-N-acetyl-alpha-D-galactosaminyl}-L-threonine residue (CHEBI:156398)
- UDP-N-acetyl-alpha-D-galactosamine [UDP-N-acetyl-α-D-galactosamine(2−)]: CHEBI:67138; formula C17H25N3O17P2, charge -2; SMILES CC(=O)N[C@H]1[C@@H](OP(=O)([O-])OP(=O)([O-])OC[C@H]2O[C@@H](n3ccc(=O)[nH]c3=O)[C@H](O)[C@@H]2O)O[C@H](CO)[C@H](O)[C@@H]1O
Right side:
- a 3-O-{[alpha-Neu5Ac-(2->3)]-beta-D-GalNAc-(1->4)-beta-D-Gal-(1->3)-[alpha-Neu5Ac-(2->6)]-alpha-D-GalNAc}-L-threonyl-[protein]: GENERIC:19778; reactive part a 3-O-{[alpha-Neu5Ac-(2->3)]-beta-D-GalNAc-(1->4)-beta-D-Gal-(1->3)-[alpha-Neu5Ac-(2->6)]-alpha-D-GalNAc}-L-threonine residue (CHEBI:232035)
- UDP [UDP(3−)]: CHEBI:58223; formula C9H11N2O12P2, charge -3; SMILES O=c1ccn([C@@H]2O[C@H](COP(=O)([O-])OP(=O)([O-])[O-])[C@@H](O)[C@H]2O)c(=O)[nH]1
- H(+) [hydron]: CHEBI:15378; formula H, charge 1; SMILES [H+]
Reaction SMILES (left to right): *N[C@H](C(*)=O)[C@@H](C)O[C@H]1O[C@H](CO[C@]2(C(=O)[O-])C[C@H](O)[C@@H](NC(C)=O)[C@]([H])([C@H](O)[C@H](O)CO)O2)[C@H](O)[C@H](O[C@@H]2O[C@H](CO)[C@H](O)[C@H](O[C@]3(C(=O)[O-])C[C@H](O)[C@@H](NC(C)=O)[C@]([H])([C@H](O)[C@H](O)CO)O3)[C@H]2O)[C@H]1NC(C)=O.CC(=O)N[C@H]1[C@@H](OP(=O)([O-])OP(=O)([O-])OC[C@H]2O[C@@H](N3C=CC(=O)NC3=O)[C@H](O)[C@@H]2O)O[C@H](CO)[C@H](O)[C@@H]1O>>*N[C@H](C(*)=O)[C@@H](C)O[C@H]1O[C@H](CO[C@]2(C(=O)[O-])C[C@H](O)[C@@H](NC(C)=O)[C@]([H])([C@H](O)[C@H](O)CO)O2)[C@H](O)[C@H](O[C@@H]2O[C@H](CO)[C@H](O[C@@H]3O[C@H](CO)[C@H](O)[C@H](O)[C@H]3NC(C)=O)[C@H](O[C@]3(C(=O)[O-])C[C@H](O)[C@@H](NC(C)=O)[C@]([H])([C@H](O)[C@H](O)CO)O3)[C@H]2O)[C@H]1NC(C)=O.O=C1C=CN([C@@H]2O[C@H](COP(=O)([O-])OP(=O)([O-])[O-])[C@@H](O)[C@H]2O)C(=O)N1.[H+]
Status: approved, chemically balanced.
Gene Ontology function: GO:0047233 N-acetylneuraminylgalactosylglucosylceramide beta-1,4-N-acetylgalactosaminyltransferase activity
Specific form of: an N-acetyl-alpha-neuraminyl-(2->3)-beta-D-galactosyl derivative + UDP-N-acetyl-alpha-D-galactosamine = an N-acetyl-beta-D-galactosaminyl-(1->4)-[N-acetyl-alpha-neuraminyl-(2->3)]-beta-D-galactosyl derivative + UDP + H(+) (RHEA:81947)

Enzymes curated in Swiss-Prot (2 proteins, 2 organisms):
- Homo sapiens (Human): B4GALNT2, N-acetylneuraminylgalactosylglucosyl-glucoside beta-1,4-N- acetylgalactosaminyltransferase 2 (Q8NHY0; physiological direction left-to-right; experimental; PMID:35409292)
- Mus musculus (Mouse): B4galnt2, Beta-1,4 N-acetylgalactosaminyltransferase 2 (Q09199; physiological direction left-to-right; by similarity)

Literature: PMID:35409292
